Relations of Homo sapiens RAB4B in Comparative Toxicogenomics Database, through Pathway Commons
This database curates links between chemicals and genes. Its gene-to-gene pairs are inferred by rule, often only because both genes are linked to the same chemical, so the cited papers may not show a direct effect.

RAB4B has its expression controlled by INS [PMID 28628672].
RAB4B is affected by 17beta-estradiol [PMID 23019147]; 3-isobutyl-1-methyl-7H-xanthine [PMID 28628672]; Aflatoxin B2 alpha [PMID 30157460]; CGP 52608 [PMID 28238834]; acrylamide [PMID 32763439]; aflatoxin B1 [PMID 30157460]; bisphenol F [PMID 28628672]; calcitriol [PMID 21592394]; dexamethasone [PMID 28628672]; doxorubicin [PMID 29803840]; indometacin [PMID 28628672]; paracetamol [PMID 26690555]; silicon dioxide [PMID 25895662]; testosterone [PMID 21592394].
RAB4B is in a complex with RORA.